Pathway figure: Summarizing model to explain the pathway how SIAH ubiquitin ligases influence migration, invasion, and proliferation according to our results
Paper: SIAH ubiquitin ligases regulate breast cancer cell migration and invasion independent of the oxygen status. M Gordian Adam, et al. Cell Cycle. 2015;14(23):3734-3747. PMC4825722, F5
Text mining of the figure suggests these Homo sapiens genes: SIAH1, SIAH2, IFI27, PSMD9, ZNRD2, DCTN6, TMED7, H3P23

Caption: Summarizing model to explain the pathway how SIAH ubiquitin ligases influence migration, invasion, and proliferation according to our results. At low levels of active SIAH1 or SIAH2, p27 is present and inhibits phosphorylation of Rb via CDK inhibition. Non-phosphorylated Rb sequesters the E2F1 transcription factor and thereby inhibits stathmin expression. High levels of active SIAH1 and SIAH2 ligases induce ubiquitinylation of p27 and subsequent proteasomal degradation. Active CDKs phosphorylate Rb, inducing the release of E2F1 and stathmin expression. Stathmin depolymerizes microtubules, a prerequisite for increased migration, invasion, and proliferation.
